SynGO synapse annotation of Camk2a
GO-CAM causal activity model. Organism: Mus musculus.
Rationale: Figure 3 shows that by quantitative electron microscopy that in slices from αCaMKII KO mice, asymmetric synapses on dendritic spines of CA1 pyramidal neurons, the number of docked vesicles is increased. Figure S4 shows example images. Figure 2d show that during a 10 Hz train, the depletion rate of SVs is lower in slices from αCaMKII KO mice. Taken together, these data point to a regulatory role of αCaMKII on synaptic vesicle docking. 2/7/2017 Pim - Important to note that this effect on SV docking is not depending on its catalytic activity.. Experimental description: From the supplemental file: 'To study the role of presynaptic αCaMKII, we made use of a αCaMKII mutant, in which αCaMKII exon 2 is deleted7. Exon 2 encodes the catalytic site, and deletion of this exon results in a premature translation stop due to a frame shift, thus effectively resulting in a αCaMKII knock-out (KO) line7.' 'All mice were obtained by breeding heterozygous parents.'

Annotated activities:
1. activity of Camk2a [electron microscopy, field potential recording, knockout: PMID 17660813]
   part of: obsolete regulation of synaptic vesicle docking (occurs in Schaffer collateral - CA1 synapse) [PMID 17660813]

Gene products: Camk2a